# YhgD regulon

Organism: Bacillus cereus ATCC 14579
Source: RegPrecise 3
Regulator type: Transcription factor
Size: 2 genes in 2 operons
Method: comparative genomics reconstruction; positions are relative to the first gene's start codon

Regulated operons:
- yhgD. Site: TGACTATATTATCCAATTGGTCA at -40 (score 6.3). Genes: yhgD (BC1077): Transcriptional regulator, TetR family.
- yhgE. Sites: TGACCAAATGAACAATGCGGTCA at -191 (score 6.1); TGACTATATGAACATTTTGGTCA at -46 (score 6.3). Genes: yhgE (BC1078): Predicted membrane protein.

Regulator family: TetR
Regulator locus tag: BC1077
Regulog: YhgD - Bacillales
